RAR-related orphan receptor C (gene RORC, UniProt A3QU33, BMDBP02469)

Organism: Bos taurus
Type: enzyme
General function: Involved in sequence-specific DNA binding

Associated metabolites
Zinc